Relations of Homo sapiens UBE2FP3 in Comparative Toxicogenomics Database, through Pathway Commons

UBE2FP3 is affected by aristolochic acid A [PMID 33212167].